Relations of Homo sapiens SMAP1 in Comparative Toxicogenomics Database, through Pathway Commons
This database curates links between chemicals and genes. Its gene-to-gene pairs are inferred by rule, often only because both genes are linked to the same chemical, so the cited papers may not show a direct effect.

SMAP1 has its state changed by OGA.
SMAP1 is affected by 17beta-hydroxy-5alpha-androstan-3-one [PMID 29581250]; CGP 52608 [PMID 28238834]; Vitamin E [PMID 19244175]; adefovir pivoxil [PMID 25596134]; aflatoxin B1 [PMID 27153756]; aristolochic acid A [PMID 33212167]; benzo[a]pyrene [PMID 27901495]; cadmium dichloride [PMID 25596134]; carbamazepine [PMID 25979313]; carcinogenic agent [PMID 22269147]; chloroacetaldehyde [PMID 25596134]; cidofovir anhydrous [PMID 25596134]; cisplatin [PMID 27392435]; clodronic acid [PMID 25596134]; cobalt dichloride [PMID 17553155, 19376846]; cyclosporin A [PMID 20106945, 25562108, 25596134]; dieldrin [PMID 31068361]; dioxygen [PMID 22629407, 25596134]; doxorubicin [PMID 29803840]; enzyme inhibitor [PMID 23301498]; ethanol [PMID 20621659]; ivermectin [PMID 32959892]; methyl methanesulfonate [PMID 23649840]; mutagen [PMID 22269147]; quercetin [PMID 21632981].
SMAP1 is affected by sunitinib [PMID 31533062]; tunicamycin [PMID 22378314]; uranium atom [PMID 15672453]; valproic acid [PMID 25979313, 29501571].
SMAP1 is in a complex with RORA.